MNXR198629: farnesyl diphosphate:isopentenyl diphosphate farnesyl cistransferase

Reaction: (2Z,6E,10E)-geranylgeranyl diphosphate + diphosphate = (2E,6E)-farnesyl diphosphate + isopentenyl diphosphate
Mass and charge balanced.
Compounds:
- (2Z,6E,10E)-geranylgeranyl diphosphate (MNXM1102546; chebi:62639), C20H33O7P2, charge -3, SMILES CC(C)=CCC/C(C)=C/CC/C(C)=C/CC/C(C)=C\COP(=O)([O-])OP(=O)([O-])[O-]
- diphosphate (MNXM11; chebi:33019), HO7P2, charge -3, SMILES [H]OP(=O)([O-])OP(=O)([O-])[O-]
- (2E,6E)-farnesyl diphosphate (MNXM1363833; chebi:175763), C15H25O7P2, charge -3, SMILES CC(C)=CCC/C(C)=C/CC/C(C)=C/COP(=O)([O-])OP(=O)([O-])[O-]
- isopentenyl diphosphate (MNXM83; chebi:128769), C5H9O7P2, charge -3, SMILES C=C(C)CCOP(=O)([O-])OP(=O)([O-])[O-]
EC numbers: 2.5.1; 2.5.1.-

The same reaction in each source database:
- KEGG R05555 (farnesyl diphosphate:isopentenyl diphosphate farnesyl cistransferase): trans,trans-Farnesyl diphosphate + Isopentenyl diphosphate <=> trans,trans,cis-Geranylgeranyl diphosphate + Diphosphate
- MetaCyc RXN0-5180: (2E,6E)-farnesyl diphosphate + 3-methylbut-3-en-1-yl diphosphate => 2-cis,6-trans,10-trans-geranylgeranyl diphosphate + diphosphate
- Rhea 31279: isopentenyl diphosphate + (2E,6E)-farnesyl diphosphate = (2Z,6E,10E)-geranylgeranyl diphosphate + diphosphate
- ModelSEED rxn03843 (Farnesyl diphosphate:Isopentenyl diphosphate farnesyl cistransferase; Farnesyl diphosphate:Isopentenyl diphosphate farnesyl transferase; R05555): Isopentenyldiphosphate + Farnesyldiphosphate = PPi + H+ + trans,trans,cis-Geranylgeranyl diphosphate
- VMH FT: Isopentenyl diphosphate + Farnesyl diphosphate => Diphosphate + trans,trans,cis-Geranylgeranyl diphosphate
